MNXR206605: reaction in the MetaNetX namespace

Reaction: NADH (MNXM10) + 3-oxo-cis-8-tetradecenoyl-CoA (MNXM1560338) + H(+) (MNXM1) = (3S)-3-Hydroxy-Cis-8-Tetradecenoyl Coenzyme A (MNXM744488) + NAD(+) (MNXM8)
Mass and charge balanced.
Compounds:
- NADH (MNXM10; chebi:57945), C21H27N7O14P2, charge -2, SMILES NC(=O)C1=CN([C@@H]2O[C@H](COP(=O)([O-])OP(=O)([O-])OC[C@H]3O[C@@H](N4C=NC5=C4N=CN=C5N)[C@H](O)[C@@H]3O)[C@@H](O)[C@H]2O)C=CC1
- 3-oxo-cis-8-tetradecenoyl-CoA (MNXM1560338; vmhM:CE4792), C35H54N7O18P3S, charge -4, SMILES CCCCC/C=C/CCCCC(=O)CC(=O)SCCN=C([O-])CCN=C([O-])[C@@H](O)C(C)(C)COP(=O)(O)OP(=O)(O)OC[C@@H]1O[C@H](N2C=NC3=C(N)N=CN=C32)[C@@H](O)[C@H]1OP(=O)([O-])[O-]
- H(+) (MNXM1; mnx:PROTON), H, charge 1, SMILES [H+]
- (3S)-3-Hydroxy-Cis-8-Tetradecenoyl Coenzyme A (MNXM744488; biggM:CE4790), C35H56N7O18P3S, charge -4, SMILES CCCCC/C=C/CCCC[C@H](O)CC(=O)SCCNC(=O)CCNC(=O)C(O)C(C)(C)COP(=O)([O-])OP(=O)([O-])OC[C@H]1O[C@@H](N2C=NC3=C(N)N=CN=C32)[C@@H](O)[C@H]1OP(=O)([O-])[O-]
- NAD(+) (MNXM8; chebi:57540), C21H26N7O14P2, charge -1, SMILES NC(=O)C1=CC=C[N+]([C@@H]2O[C@H](COP(=O)([O-])OP(=O)([O-])OC[C@H]3O[C@@H](N4C=NC5=C4N=CN=C5N)[C@H](O)[C@@H]3O)[C@@H](O)[C@H]2O)=C1

The same reaction in each source database:
- VMH RE3005M: Nicotinamide adenine dinucleotide + (3S)-3-hydroxy-cis-8-tetradecenoyl-CoA => h + Nicotinamide adenine dinucleotide - reduced + 3-oxo-cis-8-tetradecenoyl-CoA
